Target: TGFBR1
Organism: Homo sapiens
Identifier: P36897
Protein name: TGF-beta receptor type-1

Regulation collected from pathway and interaction resources:
TGFBR2 (TGF-beta receptor type-2) activates TGFBR1 [BioGRID, Cui2007, DIP, HINT, HPRD, HPRD-phos, InnateDB, KEGG, Lit-BM-17, NetPath, PhosphoPoint, PhosphoSite, REACH, SIGNOR, SPIKE, SignaLink3, Wang, dbPTM, iPTMnet; PMID 25825445, 10026191, 23868260, 7878020, 11483955, 14612425, 18243111, 20207738, 33961781, 7890683, 8576253, 19556242, 19758997, 21791611, 11124802, 11278251, 11323414, 11387212, 15221015, 7566156, 8047140, 9463378, 7774578, 11707292, 22802914, 26194464, 10716993, 11102446, 16446785, 18988627, 21071413, 23331499]
SMAD7 (SMAD family member 7) activates (majority of sources) or inhibits TGFBR1 [ACSN, BioGRID, Cui2007, HINT, HPRD, NCI-PID, NetPath, SIGNOR, SPIKE, SignaLink3, Wang; PMID 11163210, 11278251, 12151385, 15761153, 21897371, 22286770, 22921829, 9215638, 9335505, 9335507, 23221633, 15148321, 15221015, 18725536, 16571110, 20663871, 30017632, 9892110, 14657019, 14722617, 17314099, 18988627, 21071413, 21791611, 23331499]
SMURF1 (E3 ubiquitin-protein ligase SMURF1) activates (majority of sources) or inhibits TGFBR1 [ACSN, Cui2007, NetPath, SIGNOR, SPIKE, SignaLink3, Wang; PMID 11163210, 11278251, 12151385, 15761148, 15761153, 21572392, 21897371, 22286770, 22921829, 22949611, 9215638, 9335505, 9335507, 15221015, 17317136, 12519765, 12857866, 14657019, 23331499]
SMURF2 (E3 ubiquitin-protein ligase SMURF2) activates (majority of sources) or inhibits TGFBR1 [ACSN, HPRD, NetPath, SIGNOR, SignaLink3, Wang; PMID 11163210, 11278251, 12151385, 15761153, 21897371, 22286770, 22921829, 9215638, 9335505, 9335507, 14722617, 15221015, 17317136, 22624557]
SMAD6 (SMAD family member 6) activates (majority of sources) or inhibits TGFBR1 [ACSN, Cui2007, HPRD, NetPath, SIGNOR, SPIKE, SignaLink3, Wang; PMID 11163210, 11278251, 12151385, 15761153, 21897371, 22286770, 22921829, 9215638, 9335505, 9335507, 20663871, 9892110, 23331499]
TGFB1 (Transforming growth factor beta-1 proprotein) activates TGFBR1 [BioGRID, CellCall, CellTalkDB, Cui2007, DIP, DLRP, EMBRACE, Fantom5, Guide2Pharma, HINT, HPMR, HPRD, KEGG, Kirouac2010, NetPath, Ramilowski2015, SIGNOR, SPIKE, STRING, UniProt, connectomeDB2020, iTALK, scConnect; PMID 12809600, 8235612, 10187774, 7706250, 15597342, 20207738, 82, 11323414, 8047140, 22326956, 22703233, 26194464, 7852346]
FKBP1A (Peptidyl-prolyl cis-trans isomerase FKBP1A) activates (majority of sources) or inhibits TGFBR1 [Cui2007, DIP, HINT, HPRD, Lit-BM-17, NetPath, SIGNOR, SPIKE, SignaLink3, Wang; PMID 10025408, 15761148, 16049346, 24658140, 7518616, 7791754, 9346894, 8756725, 17145710, 16720724, 23331499]
SMAD2 (SMAD family member 2) inhibits TGFBR1 [Cui2007, HINT, HPRD, InnateDB, KEGG, NetPath, SPIKE, Wang; PMID 18511908, 25872870, 8980228, 9346908, 9525694, 9892009, 9463378, 9346966]
TGFB2 (Transforming growth factor beta-2 proprotein) activates TGFBR1 [CellCall, CellTalkDB, Cui2007, DIP, DLRP, EMBRACE, Fantom5, Guide2Pharma, HPMR, HPRD, Kirouac2010, NetPath, Ramilowski2015, SIGNOR, SPIKE, STRING, UniProt, connectomeDB2020, iTALK, scConnect; PMID 11157750, 12809600, 10187774, 11157754, 11, 7608141, 22326956]
TGFB3 (Transforming growth factor beta-3 proprotein) activates TGFBR1 [CellCall, CellTalkDB, DIP, DLRP, Fantom5, Guide2Pharma, HINT, HPRD, InnateDB, Kirouac2010, Lit-BM-17, Ramilowski2015, STRING, UniProt, connectomeDB2020, iTALK, scConnect; PMID 11850637, 10187774, 18243111, 21423151, 7852346, 12060054, 12607775]
ZFYVE9 (Zinc finger FYVE domain-containing protein 9) activates (majority of sources) or inhibits TGFBR1 [Cui2007, HPRD, NCI-PID, NetPath, SPIKE, SignaLink3, Wang; PMID 9865696, 12134149, 14718519, 12052882, 18988627, 23331499]
SMAD3 (SMAD family member 3) inhibits TGFBR1 [Cui2007, HINT, HPRD, NetPath, SPIKE, Wang; PMID 25872870, 36889311, 9311995, 11438668, 8774881]
ACVRL1 (Activin receptor type-1-like) acts on TGFBR1 [Cellinker, HPRD, InnateDB, PhosphoPoint, Wang; PMID 24319055, 14580334, 18333754]
DAB2 (Disabled homolog 2) activates TGFBR1 [Cui2007, HPRD, NetPath, SPIKE, SignaLink3, Wang; PMID 11387212, 16713569, 23331499]
DACT2 (Dapper homolog 2) activates (majority of sources) or inhibits TGFBR1 [SIGNOR, SignaLink3; PMID 17197390, 19855013, 23331499]
GDF9 (Growth/differentiation factor 9) activates TGFBR1 [CellTalkDB, EMBRACE, Fantom5, Guide2Pharma, HPMR, Ramilowski2015, STRING, Wang, connectomeDB2020, iTALK; PMID 14684852, 14514671, 27252362]
ACVR1 (Activin receptor type-1) acts on TGFBR1 [HINT, HPRD, PhosphoPoint; PMID 24658140, 15761153]
BAMBI (BMP and activin membrane-bound inhibitor homolog) activates (majority of sources) or inhibits TGFBR1 [KEGG, SignaLink3, Wang; PMID 10519551, 23331499]
HSP90AA1 (Heat shock protein HSP 90-alpha) activates TGFBR1 [BioGRID, SIGNOR; PMID 21465483, 18591668]
OCLN (Occludin) acts on TGFBR1 [Cellinker, HPRD; PMID 17916321, 15761153]
PPP1CC (Serine/threonine-protein phosphatase PP1-gamma catalytic subunit) activates (majority of sources) or inhibits TGFBR1 [SIGNOR, SignaLink3; PMID 14718519, 23331499]
UCHL5 (Ubiquitin carboxyl-terminal hydrolase isozyme L5) activates TGFBR1 [SIGNOR, SPIKE, SignaLink3; PMID 17052192, 23331499]
ATP6V1H (V-type proton ATPase subunit H) activates TGFBR1 [SIGNOR; PMID 29782852]
AURKB (Aurora kinase B) acts on TGFBR1 [HPRD, PhosphoPoint; PMID 15761153]
BMP15 (Bone morphogenetic protein 15) acts on TGFBR1 [Cellinker; PMID 27252362]
BMP8A (Bone morphogenetic protein 8A) acts on TGFBR1 [connectomeDB2020; PMID 28465413]
CDK14 (Cyclin-dependent kinase 14) acts on TGFBR1 [HPRD, PhosphoPoint; PMID 15761153]
CDK17 (Cyclin-dependent kinase 17) acts on TGFBR1 [HPRD, PhosphoPoint; PMID 15761153]
CDK4 (Cyclin-dependent kinase 4) acts on TGFBR1 [HPRD, PhosphoPoint; PMID 15761153]
CDK6 (Cyclin-dependent kinase 6) acts on TGFBR1 [HPRD, PhosphoPoint; PMID 15761153]
CDKL1 (Cyclin-dependent kinase-like 1) acts on TGFBR1 [HPRD, PhosphoPoint; PMID 15761153]
CGN (Cingulin) acts on TGFBR1 [CellTalkDB, Fantom5, STRING, iTALK; PMID 32196115]
CHUK (Inhibitor of nuclear factor kappa-B kinase subunit alpha) acts on TGFBR1 [HPRD, PhosphoPoint; PMID 15761153]
CSNK1A1 (Casein kinase I isoform alpha) acts on TGFBR1 [HPRD, PhosphoPoint; PMID 15761153]
CSNK2A2 (Casein kinase II subunit alpha') acts on TGFBR1 [HPRD, PhosphoPoint; PMID 15761153]
DAPK2 (Death-associated protein kinase 2) acts on TGFBR1 [HPRD, PhosphoPoint; PMID 15761153]
EIF2AK4 (eIF-2-alpha kinase GCN2) acts on TGFBR1 [HPRD, PhosphoPoint; PMID 15761153]
GNB3 (Guanine nucleotide-binding protein G(I)/G(S)/G(T) subunit beta-3) acts on TGFBR1 [CellTalkDB, Cellinker, EMBRACE, Fantom5, HPRD, Ramilowski2015, iTALK; PMID 15761153]
IKBKB (Inhibitor of nuclear factor kappa-B kinase subunit beta) acts on TGFBR1 [HPRD, PhosphoPoint; PMID 15761153]
ITK (Tyrosine-protein kinase ITK/TSK) acts on TGFBR1 [HPRD, PhosphoPoint; PMID 15761153]
MYO3A (Myosin-IIIa) acts on TGFBR1 [HPRD, PhosphoPoint; PMID 15761153]
NEK6 (Serine/threonine-protein kinase Nek6) acts on TGFBR1 [HPRD, PhosphoPoint; PMID 15761153]
NEK8 (Serine/threonine-protein kinase Nek8) acts on TGFBR1 [HPRD, PhosphoPoint; PMID 15761153]
NUAK2 (NUAK family SNF1-like kinase 2) acts on TGFBR1 [HPRD, PhosphoPoint; PMID 15761153]
OXSR1 (Serine/threonine-protein kinase OSR1) acts on TGFBR1 [HPRD, PhosphoPoint; PMID 15761153]
PAK1 (Serine/threonine-protein kinase PAK 1) acts on TGFBR1 [HPRD, PhosphoPoint; PMID 15761153]
PLK4 (Serine/threonine-protein kinase PLK4) acts on TGFBR1 [HPRD, PhosphoPoint; PMID 15761153]
PPP2R2A (Serine/threonine-protein phosphatase 2A 55 kDa regulatory subunit B alpha isoform) activates TGFBR1 [HPRD, NetPath, SIGNOR, SPIKE, Wang; PMID 9774674]
PPP2R5A (Serine/threonine-protein phosphatase 2A 56 kDa regulatory subunit alpha isoform) activates TGFBR1 [SIGNOR; PMID 9774674]
PRKCA (Protein kinase C alpha type) acts on TGFBR1 [PhosphoSite, iPTMnet; PMID 23290522]
RPS27A (Ubiquitin-ribosomal protein eS31 fusion protein) acts on TGFBR1 [HPRD, Reactome; PMID 15761153]
STK35 (Serine/threonine-protein kinase 35) acts on TGFBR1 [HPRD, PhosphoPoint; PMID 15761153]
TSSK1B (Testis-specific serine/threonine-protein kinase 1) acts on TGFBR1 [HPRD, PhosphoPoint; PMID 15761153]
TSSK4 (Testis-specific serine/threonine-protein kinase 4) acts on TGFBR1 [HPRD, PhosphoPoint; PMID 15761153]
UBA52 (Ubiquitin-ribosomal protein eL40 fusion protein) acts on TGFBR1 [Fantom5, HPRD, Reactome, iTALK; PMID 15761153]
UBB (Polyubiquitin-B) acts on TGFBR1 [HPRD, Reactome; PMID 15761153]
USP2 (Ubiquitin carboxyl-terminal hydrolase 2) activates TGFBR1 [SIGNOR; PMID 29490279]
USP4 (Ubiquitin carboxyl-terminal hydrolase 4) activates TGFBR1 [SignaLink3; PMID 22706160]
WWP1 (NEDD4-like E3 ubiquitin-protein ligase WWP1) inhibits TGFBR1 [NetPath, SIGNOR; PMID 15221015]
Signalling regulators without a cited paper, each acts on TGFBR1: BCR, CSNK1D, EIF2AK1, MAP2K3, MKNK2, UHMK1 [PhosphoPoint]; UBC [Reactome]
Signalling regulators without a cited paper, each activates TGFBR1: CPAP [KEGG]; GDF1, GDF10, GDF3, GDF7 [Guide2Pharma]; PDPK1, VEGFA [Wang]; SAR1A [Cui2007, Wang]
RUNX2 (Runt-related transcription factor 2) induces transcription of TGFBR1 [ExTRI, NTNU.Curated; PMID 16806744, 20093419]
AR (Androgen receptor) regulates transcription of TGFBR1 [HTRIdb; PMID 20610535]
KLF4 (Krueppel-like factor 4) induces transcription of TGFBR1 [ExTRI, NTNU.Curated; PMID 20375011]
PPARG (Peroxisome proliferator-activated receptor gamma) represses transcription of TGFBR1 [GOA; PMID 28467929]
SMAD2 (SMAD family member 2) induces transcription of TGFBR1 [NTNU.Curated; PMID 20375011]
SMAD7 (SMAD family member 7) represses transcription of TGFBR1 [TRRUST; PMID 15221015]
WWP1 (NEDD4-like E3 ubiquitin-protein ligase WWP1) represses transcription of TGFBR1 [TRRUST; PMID 15221015]
hsa-miR-142-3p targets the mRNA of TGFBR1 [miRTarBase; PMID 24558198, 28146434]
hsa-miR-27b targets the mRNA of TGFBR1 [miRTarBase; PMID 28095798, 38825706]
hsa-let-7b-5p targets the mRNA of TGFBR1 [miRTarBase; PMID 24978044]
hsa-let-7c-3p targets the mRNA of TGFBR1 [miRecords; PMID 19841744]
hsa-let-7c-5p targets the mRNA of TGFBR1 [miRTarBase, miRecords; PMID 19841744]
hsa-miR-101* targets the mRNA of TGFBR1 [miRTarBase; PMID 32633566]
hsa-miR-101-3p targets the mRNA of TGFBR1 [miRTarBase; PMID 31831099]
hsa-miR-128a targets the mRNA of TGFBR1 [miRTarBase; PMID 20054641]
hsa-miR-135b-5p targets the mRNA of TGFBR1 [miRTarBase; PMID 24802670]
hsa-miR-140 targets the mRNA of TGFBR1 [miRTarBase; PMID 23401231]
hsa-miR-181a-5p targets the mRNA of TGFBR1 [miRTarBase; PMID 22714950]
hsa-miR-202-5p targets the mRNA of TGFBR1 [miRTarBase; PMID 28373289]
hsa-miR-26a-5p targets the mRNA of TGFBR1 [miRTarBase; PMID 33857357]
hsa-miR-368;hsa-miR-376c targets the mRNA of TGFBR1 [miRTarBase; PMID 23424236]
hsa-miR-490 targets the mRNA of TGFBR1 [miRTarBase; PMID 26714817]
hsa-miR-876-5p targets the mRNA of TGFBR1 [miRTarBase; PMID 32724369]
hsa-miR-92a-3p targets the mRNA of TGFBR1 [miRTarBase; PMID 31591389]
10202642 inhibits TGFBR1 [SIGNOR; PMID 18075500]
Phosphorylation at Ser172 by TGFBR2 [HPRD, KEA, PhosphoSite, SIGNOR; PMID 8576253]
Phosphorylation at Thr176 by TGFBR2 [HPRD, KEA, PhosphoSite, SIGNOR; PMID 8576253]
Phosphorylation at Thr185 by TGFBR2 [PhosphoSite, dbPTM; PMID 7774578]
Phosphorylation at Thr186 by TGFBR2 [PhosphoSite, dbPTM; PMID 7774578]
Phosphorylation at Ser187 by TGFBR2 [PhosphoSite, dbPTM; PMID 7774578]
Phosphorylation at Ser189 by TGFBR2 [PhosphoSite, dbPTM; PMID 7774578]
Phosphorylation at Ser191 by TGFBR2 [PhosphoSite, dbPTM; PMID 7774578]
Phosphorylation at Thr200 by TGFBR2 [PhosphoSite, SIGNOR; PMID 7774578, 8576253]; PRKCA [PhosphoSite]
Phosphorylation at Thr204 by TGFBR2 [SIGNOR; PMID 7774578]
Binding partners, no direction known: APELA [KEGG]; PTPN6 [Cui2007, Wang]; TGFBR1 [HINT, HPRD, MPPI, NetPath; PMID 10025408, 11583628, 15761148, 19135364, 19914068, 20919678, 9472030, 11124802, 11387212, 12015308, 12429842, 15221015, 17673906, 18725536, 7566156, 7608141, 8047140, 8530343, 8774881, 8980228, 9435577, 9463378, 9865696]; ZFYVE16 [InnateDB, NetPath; PMID 17272273]

Intercellular roles and location: adhesion, cell adhesion, cell surface, extracellular, intracellular, plasma membrane, plasma membrane transmembrane, receptor, tight junction, transmembrane, transmembrane predicted
SIGNOR pathways: Adipogenesis; COVID-19 Causal Network; Colorectal Carcinoma; Fibrosis; GPCR_CRC; GPCR_HCC; Hepatocellular Tumor; Multiple sclerosis; P38 Signaling; Pancreatic ductal adenocarcinoma (PDA); SARS-CoV FIBROSIS; SARS-CoV MAPK PERTURBATION; TGF-beta Signaling; Thyroid Hormone Metabolism; Thyroid cancer; myCAF signaling in PDAC
NetPath pathways: Transforming growth factor beta (TGF-beta) receptor
SignaLink pathways: Receptor tyrosine kinase; TGF